Complex: Anaphase-promoting complex
Organism: Homo sapiens
Source: CORUM
Purification: coimmunoprecipitation
Reference: PMID 9469815
The initiation of anaphase and exit from mitosis depend on a multi-subunit ubiquitination complex called the anaphase-promoting complex (APC)1 or cyclosome. The APC ubiquitinates proteins such as Pds1 in budding yeast and Cut2 in fission yeast whose subsequent degradation by the 26 S proteasome is essential for the initiation of sister chromatid separation at the metaphase-anaphase transition. Later in anaphase and telophase the APC promotes the inactivation of the mitotic cyclin-dependent protein kinase 1 by ubiquitinating its activating subunit cyclin B.
Synonyms: APC; cyclosome
Functions: mitotic cell cycle; protein binding; nucleus; protein ubiquitination; regulation of cell cycle

Subunits (8):
- ANAPC1 (anaphase promoting complex subunit 1): Anaphase-promoting complex subunit 1
- ANAPC2 (anaphase promoting complex subunit 2): Anaphase-promoting complex subunit 2
- ANAPC4 (anaphase promoting complex subunit 4): Anaphase-promoting complex subunit 4
- ANAPC5 (anaphase promoting complex subunit 5): Anaphase-promoting complex subunit 5
- ANAPC7 (anaphase promoting complex subunit 7): Anaphase-promoting complex subunit 7
- CDC16 (cell division cycle 16): Cell division cycle protein 16 homolog
- CDC23 (cell division cycle 23): Cell division cycle protein 23 homolog
- CDC27 (cell division cycle 27): Cell division cycle protein 27 homolog
